A compound

## Properties
  Formula: C5H11O8P
  Exact mass: 230.0192
  Mol weight: 230.11

## Reactions
  this compound + D-Glyceraldehyde 3-phosphate <=> D-Xylulose 5-phosphate + Glycerone phosphate (R12668, EC 2.2.1.13)
  ATP + Apulose <=> ADP + this compound (R12792, EC 2.7.1.233)

The compound described above: Apulose 4-phosphate
KEGG compound C22318

## Cross-references
  PubChem: 497619678
